# XBAT35 (uncharacterized protein)

Organism: Arabidopsis thaliana
Source: UbiBrowser, known E3 ligase substrates

E3 family: RING

Substrates (1):
- ELF3 (hydroxyproline-rich glycoprotein family protein): XBAT35 interacts with ELF3 and ubiquitinates ELF3; PMID 33963671
